Organism: Picrophilus torridus (strain ATCC 700027 / DSM 9790 / JCM 10055 / NBRC 100828 / KAW 2/3)

Sub-pathway: L-threonine from L-aspartate
Step 4 of 5: Homoserine kinase, gene thrB (PTO0476), UniProt Q6L1U1, EC 2.7.1.39
  L-homoserine + ATP = O-phospho-L-homoserine + ADP + H(+) [RHEA:13985]
  Location: Cytoplasm
  Evidence for the pathway: by sequence model

Pathway: L-threonine biosynthesis (amino-acid biosynthesis) in Picrophilus torridus (strain ATCC 700027 / DSM 9790 / JCM 10055 / NBRC 100828 / KAW 2/3).
